Pathway figure: B-cell receptor pathway
Paper: Overcoming Ibrutinib Resistance in Chronic Lymphocytic Leukemia. Bartosz Puła, et al. Cancers (Basel). 2019 Dec;11(12):1834. PMC6966427, F1
Text mining of the figure suggests these Homo sapiens genes: BCR, SYK, BLNK, BTK, TLR9, MTOR, PLCG2, MYD88, IRAK1, IRAK2, TRAF6, XPO1

Caption: Overview of the B-cell receptor pathway. Shown are the B cell receptor (BCR) and signaling intermediates engaged in signal propagation following binding of the BCR to antigen. Numbers indicate inhibitors targeting particular components of the BCR signaling: (1) ibrutinib; (2) acalabrutinib; (3) zanabrutinib; (4) tirabrutinib; (5) GDC-0853; (6) vecabrutinib; (7) LOXO-305; (8) ARQ-531; (9) venetoclax; (10) entospletinib; (11) cerdulatinib; (12) duvelisib; (13) idelalisib; (14) selinexor; (15) CC-115. See main text for details. Bcl-2, B-cell lymphoma 2 protein; BLNK, B-cell linker protein; BTK, Bruton tyrosine kinase; CBM, CARD11–BCL-10–MALT1; Cyt.C, cytochrome C; DAG, diacylglycerol; ERK, extracellular signal–regulated kinase; IKK, inhibitor of NF-κB kinase; IRAKs, interleukin-1 receptor-associated kinases; MEK, mitogen-activated protein kinase; mTOR, mammalian target of rapamycin; MYD88, myeloid differentiation primary response 88; NF-κB, nuclear factor-κB; PI3K, phosphoinositide 3-kinase; PKCβ, protein kinase Cβ; PLCγ, phospholipase Cγ; SYK, spleen tyrosine kinase; TLR9, toll-like receptor 9; TRAF6, TNF receptor-associated factor 6; XPO1, exportin 1.
